# Cholesterol (made or released through Dhcr7)
Organism: Mus musculus

Receptors in cell-cell communication lists:
1. Rora (Nuclear receptor ROR-alpha): listed by CellChatDB v2; Cholesterol signalling; non-protein signaling; PMID 12467577
2. Rorc (Nuclear receptor ROR-gamma): listed by CellChatDB v2; Cholesterol signalling; non-protein signaling